Pathway figure: Roles of RONSs during skeletal muscle pathologies
Paper: Microalgae Produce Antioxidant Molecules with Potential Preventive Effects on Mitochondrial Functions and Skeletal Muscular Oxidative Stress. Jordi Vignaud, et al. Antioxidants (Basel). 2023 May;12(5). PMC10215861, F3
Automatic matches of the figure's words to Homo sapiens gene names (unchecked): IGF1, COPD, DMD, IRS1, CAT, MTOR, ULK1

Caption: The roles of RONSs during skeletal muscle pathologies. Redox pathways in COPD, DMD and sarcopenia, mitochondria dysfunction and sarcomere NO leakage produce OS, which causes muscle damage leading to muscle atrophy. Protein balance pathways: the IGF1/PI3K/Akt/mTOR protein synthesis pathway is impacted by OS. Mitochondrial dysfunction due to the RONS active, AMPK, inhibiting mTOR and leading to rapid atrophy. Inflammatory pathways: inflammation is increased by OS via (+) NF-κB and TNF-α, activating UPS and resulting in muscle atrophy. In addition, OS triggers the release of antioxidant enzymes via Nrf2; however, SOD, CAT and GPx are insufficient to compensate for the overproduction of OH− and ONOO−. According to the roles played by RONSs and their consequences, the described pathologies support OS-induced muscle atrophy and damage. Created using Biorender.com (accessed on 28 April 2023)
